Imam2013 - Metabolic network in Rhodobacter sphaeroides (iRsp1140) (BioModels MODEL1304240000): Succinate metabolism
Organism: Cereibacter sphaeroides
8 reactions and 6 genes.

- 2-Oxoadipate + EnzymeN6-(lipoyl)lysine + 2 H => [Dihydrolipoyllysine-residuesuccinyltransferase] + CO2 in the cytosol. 2-oxoglutarate dehydrogenase E1 component, encoded by RSP_0965.
- Glutaryl-CoA + EnzymeN6-(dihydrolipoyl)lysine + H <=> CoA + [Dihydrolipoyllysine-residuesuccinyltransferase] in the cytosol. dihydrolipoamide acetyltransferase, encoded by RSP_0964.
- 2-Oxoadipate + CoA + NAD => Glutaryl-CoA + CO2 + NADH in the cytosol. 2-oxoglutarate dehydrogenase E1 component, encoded by RSP_0965.
- 2-Oxoglutarate + Thiamindiphosphate => 3-Carboxy-1-hydroxypropyl-ThPP + CO2 in the cytosol. 2-oxoglutarate dehydrogenase E1 component, encoded by RSP_0965.
- 3-Carboxy-1-hydroxypropyl-ThPP + EnzymeN6-(lipoyl)lysine + 2 H => [Dihydrolipoyllysine-residuesuccinyltransferase] + Thiamindiphosphate in the cytosol. 2-oxoglutarate dehydrogenase E1 component, encoded by RSP_0965.
- Succinyl-CoA + EnzymeN6-(dihydrolipoyl)lysine + H <=> CoA + [Dihydrolipoyllysine-residuesuccinyltransferase] in the cytosol. dihydrolipoamide acetyltransferase, encoded by RSP_0964.
- ATP + Succinate + CoA <=> ADP + Orthophosphate + Succinyl-CoA in the cytosol. succinyl-CoA synthetase (ADP-forming), encoded by RSP_0966 and RSP_0967.
- Succinyl-CoA + Acetoacetate <=> Succinate + Acetoacetyl-CoA in the cytosol. 3-ketoacid CoA transferase, encoded by RSP_1914 and RSP_1913.

Genes: RSP_0965, RSP_0964, RSP_0966, RSP_0967, RSP_1914, RSP_1913